5,6,7,8-tetrahydromethanopterin biosynthesis in Haloquadratum walsbyi (strain DSM 16790 / HBSQ001)

Class: Cofactor biosynthesis

Member: GTP cyclohydrolase MptA, gene mptA (HQ_3317A), UniProt Q18F47, EC 3.5.4.39
  GTP + H2O = 7,8-dihydroneopterin 2',3'-cyclic phosphate + formate + diphosphate + H(+) [RHEA:25860]
  Cofactors: Fe(2+)
  Evidence for the pathway: by sequence model
